Organism: Helicobacter acinonychis (strain Sheeba)

Sub-pathway: lipid IV(A) from (3R)-3-hydroxytetradecanoyl-[acyl-carrier-protein] and UDP-N-acetyl-alpha-D-glucosamine
Step 1 of 6: Acyl-[acyl-carrier-protein]--UDP-N-acetylglucosamine O-acyltransferase, gene lpxA (Hac_0063), UniProt Q17ZK1, EC 2.3.1.129
  a (3R)-hydroxyacyl-[ACP] + UDP-N-acetyl-alpha-D-glucosamine = a UDP-3-O-[(3R)-3-hydroxyacyl]-N-acetyl-alpha-D-glucosamine + holo-[ACP] [RHEA:67812]
  Location: Cytoplasm
  Function: Involved in the biosynthesis of lipid A, a phosphorylated glycolipid that anchors the lipopolysaccharide to the outer membrane of the cell.
  Evidence for the pathway: by sequence model
Step 6 of 6: Tetraacyldisaccharide 4'-kinase, gene lpxK (Hac_0992), UniProt Q17X64, EC 2.7.1.130
  a lipid A disaccharide + ATP = a lipid IVA + ADP + H(+) [RHEA:67840]
  Evidence for the pathway: by sequence model

Pathway: lipid IV(A) biosynthesis (glycolipid biosynthesis) in Helicobacter acinonychis (strain Sheeba).
